ATP8 (ATP synthase F0 subunit 8)
Signalling relations curated in SPIKE. Organism: Homo sapiens.

Member of: ATPase CF(0) (complex)
Interacts with: PACSIN1 (Y2H) [PMID 20936779]; GRB2 (Y2H) [PMID 20936779]; RAPGEF2 (Y2H) [PMID 20936779]; WNK1 (Y2H) [PMID 20936779]